Reaction: H2O2 + Reactive violet 5 <-> 2 H2O + Oxidized reactive violet 5 (SABIO-RK)

Bjerkandera adusta: versatile peroxidase (EC 1.11.1.16). Source: A study on reducing substrates of manganese-oxidizing peroxidases from Pleurotus eryngii and Bjerkandera adusta (PMID 9654123).
  Reactive violet 5 + H2O2 => H2O + Oxidized reactive violet 5; rate law Michaelis-Menten; pH 3.5; Km(Reactive violet 5) 1.1e-05 M, concentration(H2O2) 0.0001 M, Vmax 0.0001167 mol s^-1 g^-1
Pleurotus eryngii: versatile peroxidase (EC 1.11.1.16), vpl2 (O94753). Source: A study on reducing substrates of manganese-oxidizing peroxidases from Pleurotus eryngii and Bjerkandera adusta (PMID 9654123).
  H2O2 + Reactive violet 5 => Oxidized reactive violet 5 + H2O; rate law Michaelis-Menten; pH 3.5; Vmax 0.0001333 mol s^-1 g^-1, concentration(H2O2) 0.0001 M, Km(Reactive violet 5) 1.2e-05 M